MRPL15 (SGD:S000004304)
GO-CAM causal activity model. Organism: Saccharomyces cerevisiae S288C.

Annotated activities:
- MRPL15 acts in mitochondrial translation [curator inference: PMID 9151978]
- MRPL15 has structural constituent of ribosome [direct assay: PMID 12392552]
Other statements:
- MRPL15 (located in mitochondrion) [high throughput direct assay: PMID 24769239]
- MRPL15 (part of mitochondrial large ribosomal subunit) [direct assay: PMID 9151978]